Lysine biosynthesis /// Peptidoglycan biosynthesis in an organism that the file does not name
Subsystem of OptFlux repository model iCM925, a genome-scale metabolic model of an organism that the file does not name. It holds 2 reactions and 3 genes.

1. UDP-N-acetylmuramoyl-L-alanyl-D-glutamyl-meso-2,6-diaminopimelate synthetase, EC 6.3.2.13
   26dap-M + atp + uamag => adp + h + pi + ugmd  (cytoplasm)
   Genes: Cbei_1308 or Cbei_1580

2. UDP-N-acetylmuramoyl-L-alanyl-D-glutamyl-meso-2,6-diaminopimeloyl-D-alanyl-D-alanine synthetase, EC 6.3.2.10
   alaala + atp + ugmd => adp + h + pi + ugmda  (cytoplasm)
   Genes: Cbei_1581